# Cell wall integrity sensor MID2 (MID2, UniProt P36027)

Organism: Saccharomyces cerevisiae S288C

## Regulation
Cell wall integrity sensor MID2 activates (+) RHO1 GDP-GTP exchange protein 1
Cell wall integrity sensor MID2 activates (+) RHO1 GDP-GTP exchange protein 2

## Function
Cell wall stress sensor. Involved in activation of a response that includes both stress-related increased chitin synthesis and the MPK1 mitogen-activated protein kinase cell integrity pathway. High-copy activator of the SKN7 transcription factor. Required during induction of MPK1 tyrosine phosphorylation under a variety of stress conditions. Required for PKC pathway activation under low pH conditions. Required for cell integrity signaling during pheromone-induced morphogenesis. Activates ROM1 or ROM2 catalyzed guanine nucleotide exchange toward RHO1 in cell wall integrity signaling. - Yeast Genome